Relations of Homo sapiens KCNIP1-OT1 in Comparative Toxicogenomics Database, through Pathway Commons

KCNIP1-OT1 is affected by S-(1,2-dichlorovinyl)-L-cysteine [PMID 35811015]; lipopolysaccharide [PMID 35811015].